Automatic matches of the figure's words to Homo sapiens gene names (unchecked): PORCN, RNF43, LGR4, LGR5, APC, CAT, MYC, CTNNB1, GSK3B, MTOR, TSC1, LRP6, LRP5
Automatic matches of the figure's words to Mus musculus gene names (unchecked): Porcn, Wnt7b, Wnt2, Rnf43, Lgr4, Lgr5, Fzd5, Apc, Cat, Myc, Ctnnb1, Gsk3b, Mtor, Tsc1, Lrp6, Lrp5

Caption: WNT plasma membrane signaling in PDAC. (Left panel) In the absence of FZD-LRP5/6 signaling (lack of WNT ligand and/or inhibition by extracellular DKKs or SFRPs), β-catenin is targeted for degradation. GSK3β activity also impinges other signaling pathways and controls ubiquitin-mediated degradation of proteins. (Right panel) Augmented by RNF43 mutations or RSPO inhibition of RNF43, WNT ligand signaling re-localizes and inactivates the destruction complex to stabilize β-catenin, increasing its nuclear translocation and co-transcriptional activity. GSK3β sequestration in multivesicular bodies (MVB) prevents substrate phosphorylation, promoting WNT-STOP, WNT-MTOR, and further pathway crosstalk (i.e., de-repression of MAPK/ERK). Thus, upstream WNT pathway inhibitors (PORCN inhibitors, FZD receptor blockers, and FZD decoy receptors) mediate additional actions divergent from downstream WNT pathway inhibitors targeting β-catenin in the nucleus (i.e., PRI-724). Created with BioRender.com.
Paper: WNT Ligand Dependencies in Pancreatic Cancer. Kristina Y. Aguilera, et al. Front Cell Dev Biol. 2021;9:671022. PMC8113755, F1
Pathway figure: WNT plasma membrane signaling in PDAC
